MNXR179314: CYTIDEAM-RXN

Reaction: 2'-deoxyuridine (MNXM492) + NH4(+) (MNXM729302) = 2'-deoxycytidine (MNXM704)
Not balanced or not checked.

The same reaction in each source database:
- ModelSEED rxn30636 (CYTIDEAM-RXN; reac_253): Deoxycytidine = NH3 + Deoxyuridine
